Effect of EGCG on miRNA and Ca2+signaling in T cells
Green Tea Polyphenol-Sensitive Calcium Signaling in Immune T Cell Function. Yogesh Singh, et al. Front Nutr. 2020;7:616934. PMC7876374, F2

Effect of EGCG on miRNA and Ca2+signaling in T cells. EGCG is able to upregulate miR-15b-5p, thus decreasing Calcium influx (SOCE) proteins Orai1/STIM2. As a result, Ca2+-sensitive functions of T cells such as cell proliferation and cell growth in mice CD4+ T cells are blunted. As shown in human Jurkat lymphoblasts, EGCG also downregulates the PTEN/mTOR pathway and mitochondrial potential in addition to the Calcium influx, thus affecting the cell growth and proliferation.

Automatic matches of the figure's words to Homo sapiens gene names (unchecked): CD4, PTEN, MTOR, STIM2, ORAI1, ELL
